Ppnr (MGI:MGI:1349458)
GO-CAM causal activity model. Organism: Mus musculus.

Annotated activities:
- Ppnr acts causally upstream of or within response to bacterium [expression pattern: PMID 23012479]
- Ppnr has no recorded molecular function [no data found: GO_REF:0000015]
Other statements:
- Ppnr has no recorded location [no data found: GO_REF:0000015]